Organism: Homo sapiens

Regulation collected from pathway and interaction resources:
1. AR (Androgen receptor) regulates transcription of [this gene product] [HTRIdb; PMID 20610535]
2. HIF1A (Hypoxia-inducible factor 1-alpha) regulates transcription of [this gene product] [HTRIdb; PMID 19828020]
3. Binding partners, no direction known: BAG6 [HPRD, SPIKE; PMID 16169070, 16713569]; CALM1 [HINT, HuRI; PMID 24787902]

Intercellular roles and location: intracellular

Target: IQCG
Identifier: Q9H095
Protein name: Dynein regulatory complex protein 9